Organism: Prochlorococcus marinus (strain MIT 9515)

Member: D-fructose 1,6-bisphosphatase class 2/sedoheptulose 1,7-bisphosphatase, gene P9515_08161, UniProt A2BW64, EC 3.1.3.11, 3.1.3.37
  beta-D-fructose 1,6-bisphosphate + H2O = beta-D-fructose 6-phosphate + phosphate [RHEA:11064]
  D-sedoheptulose 1,7-bisphosphate + H2O = D-sedoheptulose 7-phosphate + phosphate [RHEA:17461]
  Cofactors: Mn(2+)
  Function: Catalyzes the hydrolysis of fructose 1,6-bisphosphate (Fru 1,6-P2) and sedoheptulose 1,7-bisphosphate (Sed 1,7-P2) to fructose 6-phosphate and sedoheptulose 7-phosphate, respectively.

Pathway: Calvin cycle (carbohydrate biosynthesis) in Prochlorococcus marinus (strain MIT 9515).
